Fatty acid biosynthesis in Teredinibacter turnerae (strain ATCC 39867 / T7901)

Class: Lipid metabolism

Member: 3-hydroxydecanoyl-[acyl-carrier-protein] dehydratase, gene fabA (TERTU_0948), UniProt C5BQA1, EC 4.2.1.59, 5.3.3.14
  a (3R)-hydroxyacyl-[ACP] = a (2E)-enoyl-[ACP] + H2O [RHEA:13097]
  (3R)-hydroxydecanoyl-[ACP] = (2E)-decenoyl-[ACP] + H2O [RHEA:41860]
  (2E)-decenoyl-[ACP] = (3Z)-decenoyl-[ACP] [RHEA:23568]
  Location: Cytoplasm
  Evidence for the pathway: by sequence model
Member: Enoyl-[acyl-carrier-protein] reductase [NADH], gene fabV (TERTU_0977), UniProt C5BQC9, EC 1.3.1.9
  a 2,3-saturated acyl-[ACP] + NAD(+) = a (2E)-enoyl-[ACP] + NADH + H(+) [RHEA:10240]
  Function: Involved in the final reduction of the elongation cycle of fatty acid synthesis (FAS II). Catalyzes the reduction of a carbon-carbon double bond in an enoyl moiety that is covalently linked to an acyl carrier protein (ACP).
  Evidence for the pathway: by sequence model
